Pathway: heme A biosynthesis
Organism: Ehrlichia sennetsu (strain ATCC VR-367 / Miyayama) (Neorickettsia sennetsu)

Class: Porphyrin-containing compound metabolism

Sub-pathway: heme A from heme O
Step 1 of 1: Heme A synthase, gene ctaA (NSE_0855), UniProt Q2GCS4, EC 1.17.99.9
  Fe(II)-heme o + 2 A + H2O => Fe(II)-heme a + 2 AH2 [RHEA:63388]
  Cofactors: heme b
  Location: Cell membrane; Multi-pass membrane protein
  Evidence for the pathway: by sequence model
